Organism: Arabidopsis thaliana
Source: PlantGSEA

Genes (114):
- AT5G08680 (ATP synthase alpha/beta family protein)
- NDB1 (NAD(P)H dehydrogenase B1)
- AT2G25610 (ATPase, F0/V0 complex, subunit C protein)
- AT2G07698 (ATPase, F1 complex, alpha subunit protein)
- AT1G16700 (Alpha-helical ferredoxin)
- AT2G07751 (NADH:ubiquinone/plastoquinone oxidoreductase, chain 3 protein)
- PPa1 (pyrophosphorylase 1)
- VHA-A1 (vacuolar proton ATPase A1)
- ATPD (F-type H+-transporting ATPase subunit delta)
- PPa3 (pyrophosphorylase 3)
- AT5G57815 (Cytochrome c oxidase, subunit Vib family protein)
- AT2G07687 (Cytochrome c oxidase, subunit III)
- COX15 (cytochrome c oxidase 15)
- HA9 (H[+]-ATPase 9)
- VHA-A3 (vacuolar proton ATPase A3)
- COX6B (cytochrome C oxidase 6B)
- SDH2-3 (succinate dehydrogenase 2-3)
- AT1G80230 (Rubredoxin-like superfamily protein)
- AT5G40810 (Cytochrome C1 family)
- AT5G13430 (Ubiquinol-cytochrome C reductase iron-sulfur subunit)
- MTACP-1 (mitochondrial acyl carrier protein 1)
- AT2G20360 (NAD(P)-binding Rossmann-fold superfamily protein)
- HA4 (H[+]-ATPase 4)
- PPa4 (pyrophosphorylase 4)
- HA6 (H[+]-ATPase 6)
- AT2G07741 (ATPase, F0 complex, subunit A protein)
- NDB3 (NAD(P)H dehydrogenase B3)
- DET3 (vacuolar ATP synthase subunit C (VATC) / V-ATPase C subunit / vacuolar proton pump C subunit (DET3))
- AT1G51650 (ATP synthase epsilon chain)
- HA5 (plasma membrane H+-ATPase)
- AHA10 (autoinhibited H[+]-ATPase isoform 10)
- AT2G33220 (GRIM-19 protein)
- VHP2;2 (Inorganic H pyrophosphatase family protein)
- AT4G02580 (NADH-ubiquinone oxidoreductase 24 kDa subunit)
- AVP1 (Inorganic H pyrophosphatase family protein)
- AT4G32470 (Cytochrome bd ubiquinol oxidase, 14kDa subunit)
- SDH2-1 (succinate dehydrogenase 2-1)
- HA3 (H[+]-ATPase 3)
- PPa2 (pyrophosphorylase 2)
- PDE334 (ATPase, F0 complex, subunit B/B', bacterial/chloroplast)
- NDB2 (NAD(P)H dehydrogenase B2)
- HA8 (H[+]-ATPase 8)
- AT5G52840 (NADH-ubiquinone oxidoreductase-like protein)
- ATPQ (ATP synthase D chain)
- AT3G28710 (ATPase, V0/A0 complex, subunit C/D)
- TUF (vacuolar ATP synthase subunit E1)
- ATPC2 (ATPase, F1 complex, gamma subunit protein)
- VHA-A (vacuolar ATP synthase subunit A)
- EMB1467 (NADH-ubiquinone dehydrogenase)
- AT1G32710 (Cytochrome c oxidase, subunit Vib family protein)
- AT1G79010 (Alpha-helical ferredoxin)
- ATPC1 (ATPase, F1 complex, gamma subunit protein)
- AT3G27240 (Cytochrome C1 family)
- VATG3 (vacuolar ATP synthase G3)
- AT4G28060 (Cytochrome c oxidase, subunit Vib family protein)
- AT2G07785 (NADH dehydrogenase family protein)
- SDH1-1 (succinate dehydrogenase 1-1)
- AT5G11770 (NADH-ubiquinone oxidoreductase 20 kDa subunit)
- AT3G12260 (LYR family of Fe/S cluster biogenesis protein)
- AT2G19680 (Mitochondrial ATP synthase subunit G protein)
- PPa6 (pyrophosphorylase 6)
- ATP5 (delta subunit of Mt ATP synthase)
- AT3G52730 (ubiquinol-cytochrome C reductase UQCRX/QCR9-like family protein)
- AVA-P4 (vacuolar H+-pumping ATPase 16 kDa proteolipid subunit 4)
- AT5G13440 (Ubiquinol-cytochrome C reductase iron-sulfur subunit)
- AT4G37830 (cytochrome c oxidase-like protein)
- AT2G07695 (Cytochrome C oxidase subunit II-like, transmembrane domain-containing protein)
- AVA-P2 (ATPase, F0/V0 complex, subunit C protein)
- AT3G28715 (ATPase, V0/A0 complex, subunit C/D)
- AT1G15120 (Ubiquinol-cytochrome C reductase hinge protein)
- AT5G47890 (NADH-ubiquinone oxidoreductase B8 subunit)
- AT3G03070 (NADH-ubiquinone oxidoreductase-like protein)
- AT5G55290 (ATPase, V0 complex, subunit E)
- SDH2-2 (succinate dehydrogenase 2-2)
- AT2G01090 (Ubiquinol-cytochrome C reductase hinge protein)
- HA2 (H[+]-ATPase 2)
- COX17 (cytochrome c oxidase 17)
- AT2G02050 (NADH-ubiquinone oxidoreductase B18 subunit)
- VAG2 (vacuolar ATP synthase subunit G2)
- COX10 (cytochrome c oxidase 10)
- FRO1 (ferric reduction oxidase 1)
- AT2G47690 (NADH-ubiquinone oxidoreductase-like protein)
- AT5G08670 (ATP synthase alpha/beta family protein)
- AT3G62790 (NADH-ubiquinone oxidoreductase-like protein)
- HA11 (H[+]-ATPase 11)
- HA1 (H[+]-ATPase 1)
- AT1G49140 (NADH dehydrogenase ubiquinone 1 beta subcomplex subunit 10-B-like protein (Complex I subunit NDUFS6))
- AT5G47030 (ATPase, F1 complex, delta/epsilon subunit)
- CI51 (51 kDa subunit of complex I)
- VAB1 (ATPase, V1 complex, subunit B protein)
- SDH1-2 (succinate dehydrogenase 1-2)
- AT4G02620 (vacuolar ATPase subunit F family protein)
- AT3G58730 (vacuolar ATP synthase subunit D (VATD) / V-ATPase D subunit / vacuolar proton pump D subunit (VATPD))
- HA7 (H[+]-ATPase 7)
- AT3G42050 (vacuolar ATP synthase subunit H family protein)
- NDA2 (alternative NAD(P)H dehydrogenase 2)
- VHA-E3 (vacuolar H+-ATPase subunit E isoform 3)
- AT3G06310 (Cox19-like CHCH family protein)
- AT2G07727 (cytochrome b)
- AT5G25450 (Cytochrome bd ubiquinol oxidase, 14kDa subunit)
- AT1G53030 (Cytochrome C oxidase copper chaperone (COX17))
- AT3G08610 (NADH dehydrogenase ubiquinone 1 alpha subcomplex subunit)
- VHA-E2 (vacuolar H+-ATPase subunit E isoform 2)
- VHA-A2 (vacuolar proton ATPase A2)
- AT5G08690 (ATP synthase alpha/beta family protein)
- AT1G02410 (cytochrome c oxidase assembly protein CtaG / Cox11 family)
- AT3G18410 (NADH dehydrogenase ubiquinone 1 beta subcomplex subunit 10-B-like protein (Complex I subunit NDUFS6))
- AT4G32530 (ATPase, F0/V0 complex, subunit C protein)
- AT3G15640 (Rubredoxin-like superfamily protein)
- mtACP2 (mitochondrial acyl carrier protein 2)
- CIB22 (LYR family of Fe/S cluster biogenesis protein)
- ATP3 (gamma subunit of Mt ATP synthase)
- AT5G18800 (Cox19-like CHCH family protein)
- PPa5 (pyrophosphorylase 5)

Set: KEGG_OXIDATIVE_PHOSPHORYLATION
Oxidative phosphorylation
Collection: other
